UDP-N-acetyl-alpha-D-glucosamine biosynthesis in Methanococcus maripaludis (strain DSM 14266 / JCM 13030 / NBRC 101832 / S2 / LL)

Class: Nucleotide-sugar biosynthesis

Sub-pathway: N-acetyl-alpha-D-glucosamine 1-phosphate from alpha-D-glucosamine 6-phosphate (route II)
Step 2 of 2: Bifunctional protein GlmU, gene MMP1076, UniProt Q6LYB5, EC 2.7.7.23, 2.3.1.157
  N-acetyl-alpha-D-glucosamine 1-phosphate + UTP + H(+) = UDP-N-acetyl-alpha-D-glucosamine + diphosphate [RHEA:13509]
  alpha-D-glucosamine 1-phosphate + acetyl-CoA = N-acetyl-alpha-D-glucosamine 1-phosphate + CoA + H(+) [RHEA:13725]
  Function: Catalyzes the last two sequential reactions in the de novo biosynthetic pathway for UDP-N-acetyl-glucosamine (UDP-GlcNAc). Responsible for the acetylation of GlcN-1-P to GlcNAc-1-P, and for the uridyl transfer from UTP to GlcNAc-1-P, to produce UDP-GlcNAc and pyrophosphate (By similarity).

Sub-pathway: UDP-N-acetyl-alpha-D-glucosamine from N-acetyl-alpha-D-glucosamine 1-phosphate
Step 1 of 1: Bifunctional protein GlmU, gene MMP1076, UniProt Q6LYB5, EC 2.7.7.23, 2.3.1.157
  N-acetyl-alpha-D-glucosamine 1-phosphate + UTP + H(+) = UDP-N-acetyl-alpha-D-glucosamine + diphosphate [RHEA:13509]
  alpha-D-glucosamine 1-phosphate + acetyl-CoA = N-acetyl-alpha-D-glucosamine 1-phosphate + CoA + H(+) [RHEA:13725]
  Function: Catalyzes the last two sequential reactions in the de novo biosynthetic pathway for UDP-N-acetyl-glucosamine (UDP-GlcNAc). Responsible for the acetylation of GlcN-1-P to GlcNAc-1-P, and for the uridyl transfer from UTP to GlcNAc-1-P, to produce UDP-GlcNAc and pyrophosphate (By similarity).
